A human signalling or metabolic network element (an asterisk marks a variant)

Definition:
CDKN2A -| MDM2 -| TP53 => CDKN1A -| (CCNE+CDK2) -> RB1 // E2F

Steps:
1. CDKN2A inhibits MDM2.
2. MDM2 inhibits TP53.
3. TP53 induces expression of CDKN1A.
4. CDKN1A inhibits (CCNE+CDK2) ((CCNE1, CCNE2)+CDK2).
5. (CCNE+CDK2) acts upstream of RB1.
6. RB1 has lost its interaction with E2F (E2F1, E2F2, E2F3).

Genes:
  CDKN2A; cyclin dependent kinase inhibitor 2A (GeneID 1029)
  MDM2; MDM2 proto-oncogene (GeneID 4193)
  TP53; tumor protein p53 (GeneID 7157)
  CDKN1A; cyclin dependent kinase inhibitor 1A (GeneID 1026)
  CCNE1; cyclin E1 (GeneID 898)
  CCNE2; cyclin E2 (GeneID 9134)
  CDK2; cyclin dependent kinase 2 (GeneID 1017)
  RB1; RB transcriptional corepressor 1 (GeneID 5925)
  E2F1; E2F transcription factor 1 (GeneID 1869)
  E2F2; E2F transcription factor 2 (GeneID 1870)
  E2F3; E2F transcription factor 3 (GeneID 1871)

The network described above: MDM2-p21-Cell cycle G1/S
KEGG network element N00536, Homo sapiens
Type: Reference

Network maps:
  Hepatocellular carcinoma (nt06263)
  Hepatitis B virus (HBV) (nt06162)

Pathways:
  Cell cycle (hsa04110)

References:
  Sheppard KE and McArthur GA. The cell-cycle regulator CDK4: an emerging therapeutic target in melanoma. Clin Cancer Res 19:5320-8 (2013) doi:10.1158/1078-0432.CCR-13-0259
  Subramanian M et al. Long Non-Coding RNAs Embedded in the Rb and p53 Pathways. Cancers (Basel) 5:1655-75 (2013) doi:10.3390/cancers5041655
  Otto T and Sicinski P. Cell cycle proteins as promising targets in cancer therapy. Nat Rev Cancer 17:93-115 (2017) doi:10.1038/nrc.2016.138
